Relations of Homo sapiens TMEM167B in Comparative Toxicogenomics Database, through Pathway Commons

TMEM167B is affected by 2,3,7,8-tetrachlorodibenzodioxine [PMID 29704546]; CH-223191 [PMID 29704546]; Lactic Acid [PMID 30851411]; all-trans-retinoic acid [PMID 33167477]; benzo[a]pyrene [PMID 27901495]; bisphenol A [PMID 26512966, 29275510]; cadmium atom [PMID 35301059]; cyclosporin A [PMID 20106945, 25562108]; dicrotophos [PMID 28302478]; diuron [PMID 35967413]; doxorubicin [PMID 29803840]; urethane [PMID 28818685]; valproic acid [PMID 23179753].